Curated chemical-gene interactions, Comparative Toxicogenomics Database
Organism: Homo sapiens

The compound results in decreased expression of mRNA:
- BMI1, NANOG, SOX2 (PMID 20824134)

Compound: imetelstat (MeSH C519562)
